MYC and the unfolded protein response in cancer: synthetic lethal partners in crime?
MYC and the unfolded protein response in cancer: synthetic lethal partners in crime?. Tingting Zhang, et al. EMBO Mol Med. 2020 May 8;12(5):e11845. PMC7207169, F4

ATF6α directly induces the expression of CIP2A, which interacts with and stabilizes c‐Myc protein. As a direct target of ATF6α, XBP1 also contributes to sustain c‐Myc expression. Meanwhile, ATF6α interactor Yin Yang 1 transcription factor has been shown to associate with c‐Myc, but whether these two proteins interact with each other is not known (denoted as red dashed line).
